MNXR132378: reaction in the MetaNetX namespace

Reaction: GDP (MNXM1103285) + 3'-Sialyl-1,4-beta-D-galactosyl-(alpha-1,3-L-fucosyl)-N-acetyl-D-glucosamine (MNXM166064) = GDP-L-fucose (MNXM1364175) + 3'-Sialyl-N-acetyllactosamine (MNXM166065)
Not balanced or not checked.
EC numbers: 2.4.1

The same reaction in each source database:
- SABIO-RK 13836: GDP-L-fucose + 3'-Sialyl-N-acetyllactosamine = GDP + 3'-Sialyl-1,4-beta-D-galactosyl-(alpha-1,3-L-fucosyl)-N-acetyl-D-glucosamine
